Relations of Homo sapiens MIR3125 in Comparative Toxicogenomics Database, through Pathway Commons

MIR3125 is affected by chromium(6+) [PMID 35101437]; sodium arsenite [PMID 29207610].